Organism: Saccharolobus solfataricus (strain ATCC 35092 / DSM 1617 / JCM 11322 / P2) (Sulfolobus solfataricus)

Sub-pathway: L-histidine from 5-phospho-alpha-D-ribose 1-diphosphate
Step 1 of 9: ATP phosphoribosyltransferase, gene hisG (SSO0593), UniProt O33771, EC 2.4.2.17
  1-(5-phospho-beta-D-ribosyl)-ATP + diphosphate = 5-phospho-alpha-D-ribose 1-diphosphate + ATP [RHEA:18473]
  Cofactors: Mg(2+)
  Regulation: Feedback inhibited by histidine.
  Location: Cytoplasm
Step 2 of 9: Phosphoribosyl-ATP pyrophosphatase, gene hisE (SSO6223), UniProt O33776, EC 3.6.1.31
  1-(5-phospho-beta-D-ribosyl)-ATP + H2O = 1-(5-phospho-beta-D-ribosyl)-5'-AMP + diphosphate + H(+) [RHEA:22828]
  Location: Cytoplasm
Step 3 of 9: Phosphoribosyl-AMP cyclohydrolase, gene hisI (SSO6227), UniProt O33778, EC 3.5.4.19
  1-(5-phospho-beta-D-ribosyl)-5'-AMP + H2O = 1-(5-phospho-beta-D-ribosyl)-5-[(5-phospho-beta-D-ribosylamino)methylideneamino]imidazole-4-carboxamide [RHEA:20049]
  Cofactors: Mg(2+), Zn(2+)
  Location: Cytoplasm
  Function: Catalyzes the hydrolysis of the adenine ring of phosphoribosyl-AMP.
Step 4 of 9: 1-(5-phosphoribosyl)-5-[(5-phosphoribosylamino)methylideneamino] imidazole-4-carboxamide isomerase, gene hisA (SSO0594), UniProt O33772, EC 5.3.1.16
  1-(5-phospho-beta-D-ribosyl)-5-[(5-phospho-beta-D-ribosylamino)methylideneamino]imidazole-4-carboxamide = 5-[(5-phospho-1-deoxy-D-ribulos-1-ylimino)methylamino]-1-(5-phospho-beta-D-ribosyl)imidazole-4-carboxamide [RHEA:15469]
  Location: Cytoplasm
Step 5 of 9: Imidazole glycerol phosphate synthase subunit HisF, gene hisF (SSO0597), UniProt O33774, EC 4.3.2.10
  5-[(5-phospho-1-deoxy-D-ribulos-1-ylimino)methylamino]-1-(5-phospho-beta-D-ribosyl)imidazole-4-carboxamide + L-glutamine = D-erythro-1-(imidazol-4-yl)glycerol 3-phosphate + 5-amino-1-(5-phospho-beta-D-ribosyl)imidazole-4-carboxamide + L-glutamate + H(+) [RHEA:24793]
  Location: Cytoplasm
Step 5 of 9: Imidazole glycerol phosphate synthase subunit HisH, gene hisH (SSO0600), UniProt O33777, EC 4.3.2.10, 3.5.1.2
  5-[(5-phospho-1-deoxy-D-ribulos-1-ylimino)methylamino]-1-(5-phospho-beta-D-ribosyl)imidazole-4-carboxamide + L-glutamine = D-erythro-1-(imidazol-4-yl)glycerol 3-phosphate + 5-amino-1-(5-phospho-beta-D-ribosyl)imidazole-4-carboxamide + L-glutamate + H(+) [RHEA:24793]
  L-glutamine + H2O = L-glutamate + NH4(+) [RHEA:15889]
  Location: Cytoplasm
Step 6 of 9: Imidazoleglycerol-phosphate dehydratase, gene hisB (SSO0596), UniProt O33773, EC 4.2.1.19
  D-erythro-1-(imidazol-4-yl)glycerol 3-phosphate = 3-(imidazol-4-yl)-2-oxopropyl phosphate + H2O [RHEA:11040]
  Location: Cytoplasm
Step 7 of 9: Histidinol-phosphate aminotransferase, gene hisC (SSO0592), UniProt O33770, EC 2.6.1.9
  L-histidinol phosphate + 2-oxoglutarate = 3-(imidazol-4-yl)-2-oxopropyl phosphate + L-glutamate [RHEA:23744]
  Cofactors: pyridoxal 5'-phosphate
Step 9 of 9: Histidinol dehydrogenase, gene hisD (SSO0599), UniProt O33775, EC 1.1.1.23
  L-histidinol + 2 NAD(+) + H2O = L-histidine + 2 NADH + 3 H(+) [RHEA:20641]
  Cofactors: Zn(2+)
  Function: Catalyzes the sequential NAD-dependent oxidations of L-histidinol to L-histidinaldehyde and then to L-histidine.

Pathway: L-histidine biosynthesis (amino-acid biosynthesis) in Saccharolobus solfataricus (strain ATCC 35092 / DSM 1617 / JCM 11322 / P2) (Sulfolobus solfataricus).
